Fumarate hydratase, mitochondrial (Fumarate hydratase 1, mitochondrial, FUM1, UniProt P93033)

Organism: Arabidopsis thaliana
EC: 4.2.1.2
Copies in the complex: 4

Reactions catalysed:
L-Malic acid <=> Fumaric acid + Water